Reaction: 10-formyltetrahydrofolate-[Glu](5) (MNXM3428) + L-glutamate (MNXM741173) = 10-formyltetrahydrofolate-[Glu](6) (MNXM3429) + H2O (WATER)
Mass and charge balanced.
Compounds:
- 10-formyltetrahydrofolate-[Glu](5) (MNXM3428; biggM:10fthf5glu), C40H45N11O19, charge -6, SMILES [H]/N=C1\N=C(O)C2=C(NCC(CN(C=O)C3=CC=C(C(=O)NC(CCC(=O)NC(CCC(=O)[O-])C(=O)NC(CCC(=O)[O-])C(=O)NC(CCC(=O)[O-])C(=O)NC(CCC(=O)[O-])C(=O)[O-])C(=O)[O-])C=C3)N2)N1
- L-glutamate (MNXM741173; chebi:29985), C5H8NO4, charge -1, SMILES [NH3+][C@@H](CCC(=O)[O-])C(=O)[O-]
- 10-formyltetrahydrofolate-[Glu](6) (MNXM3429; biggM:10fthf6glu), C45H51N12O22, charge -7, SMILES [H]/N=C1\N=C([O-])C2=C(NCC(CN(C=O)C3=CC=C(C(=O)N[C@H](CCC([O-])=NC(CCC([O-])=NC(CCC([O-])=NC(CCC([O-])=NC(CCC([O-])=NC(CCC(=O)[O-])C(=O)O)C(=O)O)C(=O)O)C(=O)O)C(=O)O)C(=O)O)C=C3)N2)N1
- H2O (WATER; mnx:WATER), H2O, charge 0, SMILES [H]O[H]

The same reaction in each source database:
- BiGG: L-Glutamate + 10-formyltetrahydrofolate-[Glu](5) = H2O H2O + 10-formyltetrahydrofolate-[Glu](6)
- BiGG: 10-formyltetrahydrofolate-[Glu](5) + L-Glutamate = 10-formyltetrahydrofolate-[Glu](6) + H2O H2O
- VMH: Water + 10-formyltetrahydrofolate-[Glu](6) => L-glutamate + 10-formyltetrahydrofolate-[Glu](5)
- VMH: 10-formyltetrahydrofolate-[Glu](6) + Water => 10-formyltetrahydrofolate-[Glu](5) + L-glutamate

Names: Gamma-glutamyl hydrolase (10FTHF6GLU), extracellular; Gamma-glutamyl hydrolase (10FTHF6GLU), lysosomal

Source identifiers: BiGG GGH_10FTHF6GLUe, BiGG GGH_10FTHF6GLUl, VMH GGH_10FTHF6GLUe, VMH GGH_10FTHF6GLUl
MetaNetX MNXR100118
